EC 4.2.3.32: levopimaradiene synthase (BRENDA)
KEGG pathways: Biosynthesis of secondary metabolites; Diterpenoid biosynthesis
MetaCyc pathways: levopimaric acid biosynthesis; palustric acid biosynthesis

Protein:
- Ginkgo biloba [Leonard 2010]
- bifunctional levopimaradiene/abietadiene synthase; Picea sitchensis [Zulak 2010]
- LPS (Q50EK2); Pinus taeda [Ro 2006]
- LPS (Q947C4); Ginkgo biloba [Schepmann 2001, Kim 2012]
- TPS-LAS (Q675L4); Picea abies [Keeling 2011, Ignea 2015]
- TPS-LAS (Q675L4) (bifunctional levopimaradiene/abietadiene synthase); Picea abies [Keeling 2008]

Natural substrates and products:
- abietadiene synthase (PaLAS) is a bifunctional terpene synthase that catalyzes both class I and class II reactions, i.e. formation of (+)-copalyl diphosphate from geranylgeranyl diphosphate (cf. EC 5.5.1.12, class II diTPS), and formation of abieta-8(14),12-diene from (+)-copalyl diphosphate (EC 4.2.3.32, class I diTPS); Picea abies [Ignea 2015]
- catalyzes an intermediate step in synthesis of ginkgolide A; Ginkgo biloba [Schepmann 2001]
- (+)-copalyl diphosphate -> abieta-8(14),12-diene + diphosphate; Picea abies [Ignea 2015]

Substrates and products:
- (+)-copalyl diphosphate -> abieta-8(14),12-diene + diphosphate (product: products are levopimaradiene, abieta-7,13-diene, and sandaracopimaradiene); Ginkgo biloba [Leonard 2010]
- (+)-copalyl-diphosphate -> (-)-abietadiene + levopimaradiene + neoabietadiene + palustradiene + diphosphate (reaction intermediate is C8-sandaracopimaradienyl cation; product: bifunctional levopimaradiene/abietadiene synthase produces a mixture of diterpenes); Picea abies [Keeling 2008]
- (+)-copalyl-diphosphate -> (-)-abietadiene + levopimaradiene + neoabietadiene + palustradiene + diphosphate (reaction intermediate is C8-sandaracopimaradienyl cation; product: bifunctional levopimaradiene/abietadiene synthase, about 47% levopimaradiene, 27% abietadiene, 22% neoabietadiene, 3% palustradiene); Pinus taeda [Ro 2006]
- (+)-copalyl-diphosphate -> 13-hydroxy-8(14)-abietene + diphosphate (product: the initial products formed and released in vitro are unstable alcohols identified as epimeric thermally unstable allylic tertiary alcohols, 13-hydroxy-8(14)-abietene. The dehydration of the alcohol products, yielding the well established diterpene products levopimaradiene, abietadiene, neoabietadiene, and palustradiene, occurs due to the conditions of the GC-MS analysis typically used); Picea abies [Keeling 2011]
- (+)-copalyl-diphosphate -> levopimaradiene + diphosphate (reaction intermediate is labdadienyl diphosphate); Ginkgo biloba [Schepmann 2001]

Metals and ions:
- enzyme is not dependent on Mg2+; Ginkgo biloba [Schepmann 2001]
- Mg2+ (required); Picea abies [Ignea 2015]
- Mn2+ (required); Ginkgo biloba [Schepmann 2001]

Activators (+):
- dithiothreitol (optimal activity in the presence of 5 mM DTT and 5% glycerol); Ginkgo biloba [Schepmann 2001]

Function:
- evolution (the bifunctional enzyme belongs to the class I and II diterpene synthases); Picea abies [Ignea 2015]
- physiological function (levopimaradiene synthase promoter-driven expression of beta-glucuronidase in Arabidopsis shows beta-glucuronidase accumulation mainly in the epidermis of leaves, phloem of the shoots, ovaries and stamens of flowers, and vasculature of roots. Treatment of methyl jasmonate on the transformant leads to significant upregulation of the reporter gene in the roots with little change in leaves and flowers. Findings support biosynthesis of ginkgolide in the roots of Ginkgo plant and suggest translocation occurs through the phloem); Ginkgo biloba [Kim 2012]

Localisation:
- chloroplast; Picea abies [Ignea 2015]
- endoplasmic reticulum; Pinus taeda [Ro 2006]
- plastid; Pinus taeda [Ro 2006]
- plastid (sequence includes a putative N-terminal plastid transit peptide); Ginkgo biloba [Schepmann 2001]

Source tissue:
- epithelial cell (resin duct epithelial cells are the main site of diterpene biosynthesis in Sitka spruce, diterpenoid biosynthesis is induced in cortical resin duct epithelial cells early upon treatment with methyljasmonate, and immature developing traumatic resin duct epithelial cells produce levopimaradiene/abietadiene synthase); Picea sitchensis [Zulak 2010]
- flower (male strobili); Ginkgo biloba [Kim 2012]
- root; Ginkgo biloba [Kim 2012]
- root (root of seedling); Ginkgo biloba [Schepmann 2001]
- seedling (root of seedling); Ginkgo biloba [Schepmann 2001]

Post-translational modification:
- sequence includes a putative N-terminal plastid transit peptide and three aspartate-rich regions; Ginkgo biloba [Schepmann 2001]

Variants:
- removal of 60 or 79 N-terminal residues increases levopimaradiene production, deletion of 128 N-terminal residues results in loss of catalytic activity; Ginkgo biloba [Schepmann 2001]
- swapping of residues 568-640 of isopimaradiene synhase to corresponding residues 560-632 of levopimaradiene/abietadiene synthase results in complete reversion of the product profiles of the two enzymes; Picea abies [Keeling 2008]
- using a combination of protein and genetic engineering, significant improvements in the production of sclareol and several other isoprenoids is achieved, including cis-abienol, abietadiene, and beta-carotene. Recombinant expression of enzyme PaLAS in Saccharomyces cerevisiae AM94 cells, coexpression with different Saccharomyces cerevisiae farnesyl diphosphate synthase ERG20 variants increases diterpene yields by up to 15fold compared to expression of the Cistus creticus GGPPS; Picea abies [Ignea 2015]
- A620T (130% of wild-type productivity. Products are 87% levopimaradiene, 11% abieta-7,13-diene, and 2% sandaracopimaradiene); Ginkgo biloba [Leonard 2010]
- A713S (products are isopimaradiene and sandaracopimaradiene); Picea abies [Keeling 2008]
- A727S (inactive); Ginkgo biloba [Leonard 2010]
- A729G (2% of wild-type productivity. Product is 100% sandaracopimaradiene); Ginkgo biloba [Leonard 2010]
- C618N (20% of wild-type productivity. Products are 91% levopimaradiene, 9% abieta-7,13-diene, and traces of sandaracopimaradiene); Ginkgo biloba [Leonard 2010]
- E777A (inactive); Ginkgo biloba [Leonard 2010]
- G651V (no change in product); Picea abies [Keeling 2008]
- G854T (140% of wild-type productivity. Products are 79% levopimaradiene, 14% abieta-7,13-diene, and 7% sandaracopimaradiene); Ginkgo biloba [Leonard 2010]
- I855L (70% of wild-type productivity. Products are 90% levopimaradiene, 7% abieta-7,13-diene, and 3% sandaracopimaradiene); Ginkgo biloba [Leonard 2010]
- K723S (180% of wild-type productivity. Products are 90% levopimaradiene, 7% abieta-7,13-diene, and 3% sandaracopimaradiene); Ginkgo biloba [Leonard 2010]
- L619F (150% of wild-type productivity. Products are 94% levopimaradiene, 6% abieta-7,13-diene, and traces of sandaracopimaradiene); Ginkgo biloba [Leonard 2010]
- L696Q (160% of wild-type productivity. Products are 86% levopimaradiene, 7% abieta-7,13-diene, and 7% sandaracopimaradiene); Ginkgo biloba [Leonard 2010]
- M593I (370% of wild-type productivity. Products are 83% levopimaradiene, 12% abieta-7,13-diene, and 5% sandaracopimaradiene); Ginkgo biloba [Leonard 2010]
- N769A (inactive); Ginkgo biloba [Leonard 2010]
- N838E (220% of wild-type productivity. Products are 92% levopimaradiene, 6% abieta-7,13-diene, and 2% sandaracopimaradiene); Ginkgo biloba [Leonard 2010]
- V717L (no change in product); Picea abies [Keeling 2008]
- V731L (8% of wild-type productivity. Product is 100% levopimaradiene); Ginkgo biloba [Leonard 2010]
- W679L/Y686H/A713S/V717L (products are isopimaradiene and sandaracopimaradiene); Picea abies [Keeling 2008]
- Y686H (no change in product); Picea abies [Keeling 2008]
- Y686H/A713S (main products are isopimaradiene and sandaracopimaradiene); Picea abies [Keeling 2008]
- Y686H/A713S A713S (main products are isopimaradiene and sandaracopimaradiene); Picea abies [Keeling 2008]
- Y686H/A713S/V717L (products are isopimaradiene and sandaracopimaradiene); Picea abies [Keeling 2008]
- Y700F (500% of wild-type productivity. Products are 80% levopimaradiene, 15% abieta-7,13-diene, and 5% sandaracopimaradiene); Ginkgo biloba [Leonard 2010]
- Y700H (40% of wild-type productivity. Products are 71% levopimaradiene, traces of abieta-7,13-diene, and 29% sandaracopimaradiene); Ginkgo biloba [Leonard 2010]
- Y700M (500% of wild-type productivity. Products are 80% levopimaradiene, 13% abieta-7,13-diene, and 7% sandaracopimaradiene); Ginkgo biloba [Leonard 2010]
- Y700W (400% of wild-type productivity. Products are 85% levopimaradiene, 7% abieta-7,13-diene, and 8% sandaracopimaradiene); Ginkgo biloba [Leonard 2010]

Subunits:
- x * 100289, calculated; Ginkgo biloba [Schepmann 2001]

Molecular weight:
- 100289 Da (x * 100289, calculated); Ginkgo biloba [Schepmann 2001]

pH optimum:
- 7.2; Ginkgo biloba [Schepmann 2001]

Crystal structure:
- homology model of the second active site of enzyme based on the structure of 5-epiaristolochene synthase from Nicotiana tabacum, Protein Data Bank ID code 5EAT; Picea abies [Keeling 2008]

Cloning:
- expression in Arabidopsis thaliana; Ginkgo biloba [Kim 2012]
- expression in Escherichia coli; Ginkgo biloba [Schepmann 2001]
- expression of green fluorescent fusion protein in tobacco cells; Pinus taeda [Ro 2006]
- gene TPS-LAS, recombinant expression in Saccharomyces cerevisiae strain AM94, a yeast strain engineered for the production of isoprenoids, which contains three chromosomally integrated copies of a degradation stabilized variant of HMG2 and a heterozygous deletion of ERG9, and in strain AM204, each with or without coexpression of yeast protein Erg20p(F96C), a yeast farnesyl diphosphate synthase, overview. Coexpression with different Saccharomyces cerevisiae ERG20 variants increases diterpene yields by up to 15fold compared to expression of the Cistus creticus GGPPS; Picea abies [Ignea 2015]

Application:
- synthesis (increase of levopimaradiene synthesis in Escherichia coli by amplification of the flux toward isopentenyl diphosphate and dimethylallyl diphosphate precursors and reprogramming the rate-limiting downstream pathway by generating combinatorial mutations in geranylgeranyl diphosphate synthase and levopimaradiene synthase. The most productive pathway, combining precursor flux amplification and mutant synthases, confers approximately 2600fold increase in levopimaradiene levels. A maximum titer of approximately 700 mg/l is obtained by cultivation in a benchscale bioreactor); Ginkgo biloba [Leonard 2010]
- synthesis (the development of yeast strains carrying the engineered Erg20p, which support efficient isoprenoid production, e.g. by abietadiene synthase, and can be used as a dedicated chassis for diterpene production or biosynthetic pathway elucidation. The design developed can be applied to the production of any GGPP-derived isoprenoid and is compatible with other yeast terpene production platforms, method overview); Picea abies [Ignea 2015]

Names used:
- cf. EC 5.5.1.12; Picea abies [Ignea 2015]
- abietadiene synthase; Picea abies [Ignea 2015]
- levopimaradiene/abietadiene synthase; Picea abies [Keeling 2011]
- PaLAS; Picea abies [Keeling 2011, Ignea 2015]
- TPS-LAS; Pinus taeda, Picea abies [Ro 2006, Ignea 2015]

References:
[Ro 2006] Ro, D.K.; Bohlmann, J. Diterpene resin acid biosynthesis in loblolly pine (Pinus taeda): Functional characterization of abietadiene/levopimaradiene synthase (PtTPS-LAS) cDNA and subcellular targeting of PtTPS-LAS and abietadienol/abietadienal oxidase (PtAO, CYP720B1) (2006), Phytochemistry, 67, 1572-1578.
[Schepmann 2001] Schepmann, H.G.; Pang, J.; Matsuda, S.P.T. Cloning and characterization of Ginkgo biloba levopimaradiene synthase, which catalyzes the first committed step in ginkgolide biosynthesis (2001), Arch. Biochem. Biophys., 392, 263-269.
[Keeling 2008] Keeling, C.I.; Weisshaar, S.; Lin, r.P.C.; Bohlmann, J. Functional plasticity of paralogous diterpene synthases involved in conifer defense (2008), Proc. Natl. Acad. Sci. USA, 105, 1085-1090.
[Keeling 2011] Keeling, C.I.; Madilao, L.L.; Zerbe, P.; Dullat, H.K.; Bohlmann, J. The primary diterpene synthase products of Picea abies levopimaradiene/abietadiene synthase (PaLAS) are epimers of a thermally unstable diterpenol (2011), J. Biol. Chem., 286, 21145-21153.
[Zulak 2010] Zulak, K.G.; Dullat, H.K.; Keeling, C.I.; Lippert, D.; Bohlmann, J. Immunofluorescence localization of levopimaradiene/abietadiene synthase in methyl jasmonate treated stems of Sitka spruce (Picea sitchensis) shows activation of diterpenoid biosynthesis in cortical and developing traumatic resin ducts (2010), Phytochemistry, 71, 1695-1699.
[Leonard 2010] Leonard, E.; Ajikumar, P.K.; Thayer, K.; Xiao, W.H.; Mo, J.D.; Tidor, B.; Stephanopoulos, G.; Prather, K.L. Combining metabolic and protein engineering of a terpenoid biosynthetic pathway for overproduction and selectivity control (2010), Proc. Natl. Acad. Sci. USA, 107, 13654-13659.
[Kim 2012] Kim, J.H.; Lee, K.I.; Chang, Y.J.; Kim, S.U. Developmental pattern of Ginkgo biloba levopimaradiene synthase (GbLPS) as probed by promoter analysis in Arabidopsis thaliana (2012), Plant Cell Rep., 31, 1119-1127.
[Ignea 2015] Ignea, C.; Trikka, F.; Nikolaidis, A.; Georgantea, P.; Ioannou, E.; Loupassaki, S.; Kefalas, P.; Kanellis, A.; Roussis, V.; Makris, A.; Kampranis, S. Efficient diterpene production in yeast by engineering Erg20p into a geranylgeranyl diphosphate synthase (2015), Metab. Eng., 27, 65-75 .